Reaction: D-glucose + 6-O-methyldeacetylipecoside aglycone = 6-O-methyldeacetylipecoside + H2O
Mass and charge balanced.
Compounds:
- D-glucose (MNXM1364061; chebi:4167), C6H12O6, charge 0, SMILES OC[C@H]1OC(O)[C@H](O)[C@@H](O)[C@@H]1O
- 6-O-methyldeacetylipecoside aglycone (MNXM1410575; chebi:229559), C20H26NO6, charge 1, SMILES C=C[C@H]1[C@H](O)OC=C(C(=O)OC)[C@H]1C[C@H]1[NH2+]CCC2=C1C=C(O)C(OC)=C2
- 6-O-methyldeacetylipecoside (MNXM1410574; chebi:229558), C26H36NO11, charge 1, SMILES C=C[C@H]1[C@H](O[C@@H]2O[C@H](CO)[C@@H](O)[C@H](O)[C@H]2O)OC=C(C(=O)OC)[C@H]1C[C@H]1[NH2+]CCC2=C1C=C(O)C(OC)=C2
- H2O (WATER; mnx:WATER), H2O, charge 0, SMILES [H]O[H]

The same reaction in each source database:
- KEGG: 6-O-Methyl-N-deacetylipecoside + H2O <=> 6-O-Methyl-N-deacetylipecoside aglycone + D-Glucose
- Rhea: 6-O-methyldeacetylipecoside + H2O = 6-O-methyldeacetylipecoside aglycone + D-glucose

Names: 6-O-methyl-N-deacetylipecoside glucohydrolase; ipecoside beta-D-glucosidase
EC numbers: 3.2.1.220 (ipecoside beta-D-glucosidase)
Source identifiers: KEGG R13254, Rhea 78883
MetaNetX MNXR202918
